SOS-dependent and SOS-independent prophage induction
Prophages and their interactions with lytic phages in the human gut microbiota and their impact on microbial diversity, gut health, and disease. Song Zhang, et al. Appl Environ Microbiol. 2025 Dec;91(12). PMC12724369, F2

SOS-dependent and SOS-independent prophage induction. DNA-damaging agents trigger the SOS-dependent pathway (a) by activating RecA, which promotes cleavage of LexA and the phage cI repressor. The SOS-independent pathway (b) occurs without RecA and is triggered by stressors such as nutrient limitation, cell wall stress, quorum signals, or temperature shifts, often via phage-encoded anti-repressors
